MIBiG BGC0001035: pneumocandin B0, pneumocandin A0

Organism: Glarea lozoyensis ATCC 20868 (NCBI taxon 1116229)
Biosynthetic class: PKS; NRPS, Type I
Locus: KE145356.1, positions 180393-296227. Evidence linking the locus to the compound: Knock-out studies
Annotation: completeness complete, quality questionable.

Compounds
- pneumocandin B0: C50H80N8O17, 1064.5641 Da; SMILES [H][C@@]12C[C@@H](O)CN1C(=O)[C@@]([H])(NC(=O)[C@@H](C[C@@H](O)[C@@H](O)NC(=O)[C@]1([H])[C@@H](O)CCN1C(=O)[C@@]([H])(NC(=O)[C@@]([H])(NC2=O)[C@H](O)[C@@H](O)C1=CC=C(O)C=C1)[C@H](O)CC(N)=O)NC(=O)CCCCCCCC[C@@H](C)C[C@@H](C)CC)[C@@H](C)O; bioactivity: antifungal; structure evidence: NMR; Mass spectrometry; database ids npatlas:NPA013799, pubchem:5742645
- pneumocandin A0: C51H82N8O17, 1078.5798 Da; SMILES [H][C@@]12C[C@@H](O)CN1C(=O)[C@@]([H])(NC(=O)[C@@H](C[C@@H](O)[C@@H](O)NC(=O)[C@]1([H])[C@@H](O)[C@@H](C)CN1C(=O)[C@@]([H])(NC(=O)[C@@]([H])(NC2=O)[C@H](O)[C@@H](O)C1=CC=C(O)C=C1)[C@H](O)CC(N)=O)NC(=O)CCCCCCCC[C@@H](C)C[C@@H](C)CC)[C@@H](C)O; bioactivity: antifungal; structure evidence: NMR; Mass spectrometry; database ids npatlas:NPA01123, pubchem:456419

Genes, in cluster order
- GLAREA_10020 (EPE34326.1; 303 aa, - strand): heterokaryon incompatibility protein
- GLAREA_10021 (EPE34327.1; 631 aa, + strand): alpha/beta-Hydrolase
- GLAREA_10022 (EPE34328.1; 330 aa, - strand): hypothetical protein
- GLAREA_10023 (EPE34329.1; 1038 aa, - strand): hypothetical protein
- GLAREA_10024 (EPE34330.1; 1150 aa, + strand): vWA-like protein
- GLAREA_10025 (EPE34331.1; 259 aa, + strand): hypothetical protein
- GLAREA_10026 (EPE34332.1; 559 aa, - strand): hypothetical protein. predicted role: biosynthetic, additional
- GLAREA_10027 (EPE34333.1; 537 aa, - strand): hypothetical protein
- GLAREA_10028 (EPE34334.1; 451 aa, + strand): hypothetical protein
- GLAREA_10029 (EPE34335.1; 674 aa, - strand): Winged helix DNA-binding protein
- GLP450-1 (GLAREA_10030, EPE34336.1; 546 aa, - strand): Cytochrome P450. role: tailoring (shown by knock-out); domains p450
- GLP450-2 (GLAREA_10031, EPE34337.1; 521 aa, + strand): Cytochrome P450. role: tailoring (shown by knock-out); domains p450
- GLHYD (GLAREA_10032, EPE34338.1; 281 aa, + strand): alpha/beta-Hydrolase. predicted role: biosynthetic, additional; domain order Thioesterase
- GLOXY1 (GLAREA_10033, EPE34339.1; 321 aa, - strand): nonheme mononuclear iron oxygenase. role: tailoring (shown by knock-out); domains 2OG-FeII_Oxy
- GLPKS4 (GLAREA_10034, EPE34340.1; 2531 aa, - strand): polyketide synthase. role: scaffold biosynthesis (shown by knock-out); domain order PKS_KS(Iterative-KS) - PKS_AT - PKS_DH - cMT - PKS_ER - PKS_KR - PKS_PP
- GLNRPS4 (GLAREA_10035, EPE34341.1; 7192 aa, + strand): non-ribosomal peptide synthetase. role: scaffold biosynthesis (shown by knock-out); domain order PP-binding - Condensation_DCL - AMP-binding - PCP - Condensation_DCL - AMP-binding - PCP - Condensation_DCL - AMP-binding - PCP - Condensation_DCL - AMP-binding - PCP - Condensation_DCL - AMP-binding - PCP - Condensation_DCL - AMP-binding - PCP - Condensation_DCL
- GLTRT (GLAREA_10036, EPE34342.1; 1323 aa, + strand): ABC-transporter. predicted role: transport
- GLHtyD (GLAREA_10037, EPE34343.1; 880 aa, - strand): Aconitase. role: precursor biosynthesis
- GLHtyC (GLAREA_10038, EPE34344.1; 373 aa, + strand): Isopropylmalate dehydrogenase. role: precursor biosynthesis
- GLHtyA (GLAREA_10039, EPE34345.1; 617 aa, - strand): isopropyl malate synthase. role: precursor biosynthesis; domains HMGL-like
- GLHtyB (GLAREA_10040, EPE34346.1; 358 aa, - strand): D-aminoacid aminotransferase. role: precursor biosynthesis; domain order Aminotran_4
- GLOXY2 (GLAREA_10041, EPE34347.1; 328 aa, - strand): nonheme mononuclear iron oxygenase. role: tailoring (shown by activity assay); domains 2OG-FeII_Oxy
- GLOXY3 (GLAREA_10042, EPE34348.1; 328 aa, + strand): nonheme mononuclear iron oxygenase. role: tailoring; domains 2OG-FeII_Oxy
- GLligase (GLAREA_10043, EPE34349.1; 568 aa, - strand): acyl-AMP ligase. role: transport; domain order AMP-binding
- GLOXY4 (GLAREA_10044, EPE34350.1; 332 aa, + strand): nonheme mononuclear iron oxygenase. role: tailoring (shown by knock-out); domains 2OG-FeII_Oxy
- GLHYP (GLAREA_10045, EPE34351.1; 682 aa, - strand): hypothetical protein
- GLAREA_10046 (EPE34352.1; 232 aa, + strand): hypothetical protein
- GLAREA_10047 (EPE34353.1; 402 aa, + strand): hypothetical protein
- GLAREA_10048 (EPE34354.1; 217 aa, + strand): hypothetical protein
- GLAREA_10049 (EPE34355.1; 322 aa, - strand): hypothetical protein
- GLAREA_10050 (EPE34356.1; 730 aa, - strand): C2H2 and C2HC zinc finger

Assembly line
Module 1 on GLPKS4 (PKS modular): ketosynthase - acyltransferase - dehydratase - enoylreductase - ketoreductase - methyltransferase. iterative
Module 2 on GLNRPS4 (NRPS type1): condensation (LCL) - adenylation selecting 4,5-dihydroxyornithine [Structure-based inference]
Module 3 on GLNRPS4 (NRPS type1): condensation (LCL) - adenylation selecting threonine [Structure-based inference]
Module 4 on GLNRPS4 (NRPS type1): condensation (LCL) - adenylation selecting 4R-hydroxyproline [Structure-based inference]
Module 5 on GLNRPS4 (NRPS type1): condensation (LCL) - adenylation selecting 3S,4S-dihydroxyhomotyrosine [Structure-based inference]
Module 6 on GLNRPS4 (NRPS type1): condensation (LCL) - adenylation selecting 3-hydroxyglutamine [Structure-based inference]
Module 7 on GLNRPS4 (NRPS type1): condensation - adenylation selecting 3S-hydroxy-4S-methylproline, 3S-hydroxyproline [Structure-based inference]

References: PMID 23688303, PMID 25879325, PMID 25527531, PMID 25270390, PMID 27494047